Pathway figure: Mechanisms of action of miR-21 showing the regulation of the WNT signaling pathway in NAFLD mice
Paper: Role and mechanisms of action of microRNA-21 as regards the regulation of the WNT/β-catenin signaling pathway in the pathogenesis of non-alcoholic fatty liver disease. Xiu-Mei Wang, et al. Int J Mol Med. 2019 Dec;44(6):2201-2212. PMC6844630, F1
Candidate Homo sapiens genes, from OCR of the figure and alias matching: LRP6, GSK3B, CTNNB1

Caption: Schematic diagram of the mechanisms of action of miR-21 showing the regulation of the WNT signaling pathway in NAFLD mice. Red arrows represent inhibition, green arrows represent promotion, and the yellow line represents migration from the cytoplasm into the nucleus When the classical WNT/β-catenin signal is activated, the expression of PPAR-γ is inhibited; however, our experimental results were reversed, and thus, we do not know association between PPAR-γ and the WNT/β-catenin signaling pathway. Thus, due to this uncertainty, question marks (???) were added next to PPAR-γ in the figure. NAFLD, non-alcoholic fatty liver disease; GSK3β, glycogen synthase kinase-3β; LRP6, low-density lipoprotein-related receptor 6; SREBP1/2, sterol regulatory element-binding transcription factor 1/2; IGF1, insulin-like growth factor 1; mTOR, mammalian target of rapamycin.
